Arsenic metabolism and reactive oxygen species generation
Homo sapiens pathway, WikiPathways WP5233
Classified as: classic metabolic pathway; cancer

This pathway represents the arsenic-induced ROS formation which may lead to carcinogenic effects.

Steps of the pathway:
- S-adenosylmethionine -> AS3MT
- AS3MT -> SAH
- GSH -> GSTO1
- GSTO1 -> GSSG
- (MT-ND1, SDHA, COA3, UQCRFS1, ATP1A1) -> O2·– [mitochondria] (dashed line)
- O2·– [mitochondria] -> O2·– [mitochondria] (dashed line)
- O2·– [mitochondria] -> H₂O₂ [mitochondria] (promoted by SOD2 [mitochondria]; dashed line)
- O2·– [mitochondria] -> VDAC1 (dashed line)
- H₂O₂ [mitochondria] is linked to H₂O₂
- H₂O₂ -> H₂O (promoted by CAT)
- VDAC1 -> O₂·–
- O₂·– -> H₂O₂ (promoted by SOD1)
- Arsenic -> Arsenic(5+)
- Arsenic(5+) + GSH => Arsenic(3+) + GSSG
- Arsenic(3+) => MMA (V) (catalysed by AS3MT)
- MMA (V) => MMA (III) (catalysed by GSTO1)
- MMA (III) -| SDHA [mitochondria]
- MMA (III) -| COA3 [mitochondria]
- MMA (III) => DMA (V) (catalysed by AS3MT)
- DMA (V) + GSH => DMA (III) + GSSG
- DMA (III) -| UQCRFS1 [mitochondria]
- ROS -> Activation of oncogenic pathways (dashed line)

Also drawn, without a connecting line: Mitochondrial dysfunction [mitochondria]

Gene products (11): ND1, VDAC1, SDHA, COA3, SOD2, UQCRFS1, CAT, GSTO1, SOD1, AS3MT, ATP1A1

Small molecules: ROS, MMA (V), Arsenic, MMA (III), S-adenosylmethionine, DMA (III), Arsenic(3+), O2·–, Arsenic(5+), GSSG, GSH, H₂O, SAH, DMA (V), H₂O₂, O₂·–

Linked pathways: OXPHOS
References:
- Jomova K et al. (2011) Arsenic: toxicity, oxidative stress and human disease. J Appl Toxicol. PMID 21321970